Pathway figure: Defective Tbx2-dependent patterning of the atrioventricular canal myocardium causes accessory pathway formation in mice
Paper: Defective Tbx2-dependent patterning of the atrioventricular canal myocardium causes accessory pathway formation in mice. Wim T.J. Aanhaanen, et al. J Clin Invest. 2011 Feb 1;121(2):534-544. PMC3026729, F7
Candidate Homo sapiens genes, from OCR of the figure and alias matching: TBX5, GATA4, HCN4, CACNA1G, TBX2, BMP2, SCN5A, HEY

Caption: . Model of the transcriptional regulatory network in the AV canal myocardium that depends on Tbx2 for correct patterning of the AV canal myocardium, formation of the annulus fibrosus, and generation of AV delay. .
